Pathway figure: Simplified scenario model illustrating the intrinsic and extrinsic apoptotic pathways
Paper: Regulated Cell Death. Walter Gottlieb Land. Damage-Associated Molecular Patterns in Human Diseases. 2018 Mar 28 :427-466. PMC7123501, Fig. 19.3
Possible Homo sapiens genes, matched automatically to the figure's text: FASLG, TNF, FAS, TNFRSF10A, TNFRSF10B, TNFRSF1A, TNFRSF21, TNFRSF25, TRADD, RIPK1, BCL10, TRAF2, FADD, BAK1, CASP8, TNFRSF9, LRRC15, CASP9, APAF1, CASP3, CASP7, DES

Caption: Simplified scenario model illustrating the intrinsic and extrinsic apoptotic pathways. Apoptosis can be instigated by two major cellular signalling pathways: an intrinsic pathway that is initiated inside cells by mitochondrial release of pro-apoptotic factors or an extrinsic pathway that is initiated at the cell surface by death receptors that are members of the TNF receptor gene family. The intrinsic pathway is controlled by members of the Bcl-2 protein family such as the BH3-only proteins which, when activated, stimulate pro-apoptotic BAX and BAK that form pores in the mitochondrial outer membrane to provide release of cytochrome C. Following, cytochrome C associates with Apaf1 to form an apoptosome that drives activation of caspase-9, which then stimulates caspase-3 and caspase-7. The extrinsic apoptotic pathway can be divided into two paths according to two groups of death receptors. The first group (Fas, TRAILR, DR4, DR5) recruits DISC followed a series of events, that is, caspase-8-mediated activation of caspase-3 and caspase-7. The second group (TNFR1, DR3, DR6) recruits the adaptor protein TRADD that links death receptor to TRAF2, RIPK1, cIAPs, and LUBAC, forming the signalling complex I. Further forms complexes IIa and IIb lead to activation of the caspase cascade that results in apoptosis. Apaf-1 apoptotic protease-activating factor-1, BH BCL-2 homology, CASP caspase, cIAPs cellular inhibitor of apoptosis protein, DD death domain, DISC death-inducing signalling complex, FADD Fas-associated protein with death domain, LUBAC linear ubiquitin chain assembly complex, RIPK1 receptor-interacting serine/threonine-protein kinase 1, TNF tumor necrosis factor, TNFR1 tumor necrosis factor receptor 1, TRADD tumor necrosis factor receptor type 1-associated death domain, TRAILR tumor necrosis factor-related apoptosis-inducing ligand receptor, TRAF2 tumor necrosis factor-receptor-associated factor 2. Sources: Refs. [–]
